Automatic matches of the figure's words to Homo sapiens gene names (unchecked): MAPK1, MAPK10, MAPK13, MAPK12, ACACA, SLC31A1, HBS1L, MAPK11, MAPK9, ACACB, MAPK14, TPT1, MAPK3, MAPK8

Caption: A diagram of the ethylene’s role in plant under salinity. Under salinity, stress signals could activate the MAPK phosphorylation cascades which then stabilize some ACSs to promote ethylene production. The transcripts level of ACSs and ACOs are also up-regulated under salinity. Then, salinity-induced ethylene signal is transduced mainly through the classical receptors-CTR1-EIN2-EIN3 pathway to regulate many effectors involved in plant growth and salinity response. Under proper concentration, ethylene promotes the homeostasis of Na+/K+, nutrients and ROS to enhance plant tolerance to salinity, with no irreversible inhibition of normal growth, while excessive ethylene will lead to harmful hyper-inhibition of plant growth. To avoid damage from extreme ethylene response, plants have evolved some negative feed-back mechanisms to alleviate ethylene response and promote seedling growth. In these mechanisms, some small proteins such as NtTCTP, NEIP2, AtSAURs, and AtARGOS are supposed to act as key modulators to coordinate plant growth and ethylene/salinity responses.
Paper: The Role of Ethylene in Plants Under Salinity Stress. Jian-Jun Tao, et al. Front Plant Sci. 2015;6:1059. PMC4661241, F1
Pathway figure: Ethylene’s role in plant under salinity
